Pathway figure: Metabolic reconstruction of Angelarchaeales-1 genome
Paper: Soils and sediments host Thermoplasmata archaea encoding novel copper membrane monooxygenases (CuMMOs). Spencer Diamond, et al. ISME J. 2022 May;16(5):1348-1362. PMC9038741, F5
Text mining of the figure suggests these Homo sapiens genes: MAL, CIT, HP

Caption: For full reaction, gene list, and list of compound abbreviations see Supplementary Tables –. Green boxes indicate a reaction (and its reference number in Supplementary Table ) that could be linked to a gene with the predicted metabolic function. Black arrows with solid lines indicate a reaction that could be identified, associated smaller arrows with colored dots indicate consumed, and generated reaction substrates and products are indicated in the key at the bottom left. Black arrows with dotted lines indicate flow of metabolites to other pathways or reactions. Gray arrows with dotted lines and gray boxes indicate reactions that were searched for and could not be identified. Amino acids are in red text to highlight their locations throughout the figure. Metabolites in blue text indicate hubs for carbon derived from amino acid catabolism. For ease of viewing the reactions of glycolysis, the pentose phosphate pathway, and the TCA cycle have been highlighted with beige, red, and orange backgrounds. The upper panel is a blow up of the electron transport reactions showing predicted organizations of subunits in each complex. Reference numbers for each subunit can be found in the larger figure panel, and colors of subunits are the same as those used in that figure panel. Transparent HAO-QRED indicates a putative/proposed functionality. Black arrows with dotted lines indicate putative reactions. Protein subunits with solid color but dotted borders indicate a protein was found but functionality is unclear.
